Pathway: pentose phosphate pathway
Organism: Bacillus subtilis (strain 168)

Class: Carbohydrate degradation

Member: Transketolase, gene tkt (BSU17890), UniProt P45694, EC 2.2.1.1
  D-sedoheptulose 7-phosphate + D-glyceraldehyde 3-phosphate = aldehydo-D-ribose 5-phosphate + D-xylulose 5-phosphate [RHEA:10508]
  Cofactors: Mg(2+), Ca(2+), Mn(2+), Co(2+), thiamine diphosphate
  Evidence for the pathway: curator inference

Sub-pathway: D-glyceraldehyde 3-phosphate and beta-D-fructose 6-phosphate from D-ribose 5-phosphate and D-xylulose 5-phosphate (non-oxidative stage)
Step 2 of 3: Transaldolase, gene tal (BSU37110), UniProt P19669, EC 2.2.1.2
  D-sedoheptulose 7-phosphate + D-glyceraldehyde 3-phosphate = D-erythrose 4-phosphate + beta-D-fructose 6-phosphate [RHEA:17053] PMID:11120740
  Location: Cytoplasm
  Evidence for the pathway: by sequence model

Sub-pathway: D-ribulose 5-phosphate from D-glucose 6-phosphate (oxidative stage)
Step 1 of 3: Glucose-6-phosphate 1-dehydrogenase, gene zwf (BSU23850), UniProt P54547, EC 1.1.1.49
  D-glucose 6-phosphate + NADP(+) = 6-phospho-D-glucono-1,5-lactone + NADPH + H(+) [RHEA:15841]
  Function: Catalyzes the oxidation of glucose 6-phosphate to 6-phosphogluconolactone.
  Evidence for the pathway: by sequence model
Step 2 of 3: 6-phosphogluconolactonase, gene pgl (BSU13010), UniProt O34499, EC 3.1.1.31
  6-phospho-D-glucono-1,5-lactone + H2O = 6-phospho-D-gluconate + H(+) [RHEA:12556] PMID:22960854
  Evidence for the pathway: experimental (PMID:22960854)
Step 3 of 3: 6-phosphogluconate dehydrogenase, NADP(+)-dependent, decarboxylating, gene gndA (BSU23860), UniProt P80859, EC 1.1.1.44
  6-phospho-D-gluconate + NADP(+) = D-ribulose 5-phosphate + CO2 + NADPH [RHEA:10116] PMID:15231785
  Evidence for the pathway: experimental (PMID:15231785)
